Reaction: D-serine = L-serine
Mass and charge balanced.

The same reaction in each source database:
- BiGG: D-Serine = L-Serine
- KEGG: L-Serine <=> D-Serine
- MetaCyc: L-serine <=> D-serine
- Rhea: L-serine = D-serine
- SABIO-RK: L-Serine = D-Serine
- ModelSEED: L-Serine = D-Serine
- VMH: L-serine => D-serine

Names: Serine racemase; serine racemase; L-2-Amino-3-hydroxypropionic acid racemase; R00589; SRR; 5.1.1.18-RXN.p; rxn119_p; alanine racemase; amino-acid racemase
EC numbers: 5.1.1.1 (alanine racemase); 5.1.1.10 (amino-acid racemase); 5.1.1.18 (serine racemase)
Source identifiers: BiGG SERR, KEGG R00589, MetaCyc 5.1.1.18-RXN, Rhea 10980, SABIO-RK 988, ModelSEED rxn00425, ModelSEED rxn18977, ModelSEED rxn32319, VMH SERR
MetaNetX MNXR104348
